Pathway: D-galactonate degradation
Organism: Escherichia coli O9:H4 (strain HS)

Class: Carbohydrate acid metabolism

Sub-pathway: D-glyceraldehyde 3-phosphate and pyruvate from D-galactonate
Step 1 of 3: D-galactonate dehydratase, gene dgoD (EcHS_A3904), UniProt A8A6F2, EC 4.2.1.6
  D-galactonate = 2-dehydro-3-deoxy-D-galactonate + H2O [RHEA:18649]
  Cofactors: Mg(2+)
  Function: Catalyzes the dehydration of D-galactonate to 2-keto-3-deoxy-D-galactonate.
  Evidence for the pathway: by sequence model
